Interactions among Protein Kinase C Alpha (PRKCA), NOS3, and BDKRB2 gene products within the ACE inhibitor pathway may affect the antihypertensive response to enalapril
Pharmacogenomics of Hypertension and Preeclampsia: Focus on Gene–Gene Interactions. Marcelo R. Luizon, et al. Front Pharmacol. 2018;9:168. PMC5835759, F1

(A) Interactions among Protein Kinase C Alpha (PRKCA), NOS3, and BDKRB2 gene products within the ACE inhibitor pathway may affect the antihypertensive response to enalapril. Protein kinase C alpha (PKCα) upregulates the endothelial nitric oxide synthase (eNOS) activity, leading to enhanced nitric oxide (NO) production and vasodilation. Moreover, stimulating bradykinin receptors on endothelial cells may result in eNOS upregulation mediated by PKCα. (B) Interactions among genes of the visfatin/NAMPT pathway and response to nifedipine in preeclampsia. NAMPT was associated with antihypertensive response in preeclampsia depending on TIMP1 and MMP2 genotypes. Nifedipine may affect circulating MMP levels in hypertension. Nifedipine and visfatin/NAMPT increase PI3K/Akt pathway and eNOS activity, resulting in enhanced NO production. Ang I, Angiotensin I; Ang II, Angiotensin II; AGTR1, Angiotensin II Receptor Type 1; KNG, Kininogen.

Possible Homo sapiens genes, matched automatically to the figure's text: ACE, MMP2, TIMP1, AGTR1, BDKRB2
